Organism: Xanthomonas campestris pv. campestris (strain 8004)

Sub-pathway: 3-deoxy-D-manno-octulosonate from D-ribulose 5-phosphate
Step 2 of 3: 2-dehydro-3-deoxyphosphooctonate aldolase, gene kdsA (XC_2533), UniProt Q4UTP0, EC 2.5.1.55
  D-arabinose 5-phosphate + phosphoenolpyruvate + H2O = 3-deoxy-alpha-D-manno-2-octulosonate-8-phosphate + phosphate [RHEA:14053]
  Location: Cytoplasm
  Evidence for the pathway: by sequence model

Pathway: 3-deoxy-D-manno-octulosonate biosynthesis (carbohydrate biosynthesis) in Xanthomonas campestris pv. campestris (strain 8004).
